Equation: a medium-chain fatty acid + ATP + CoA = a medium-chain fatty acyl-CoA + AMP + diphosphate
Participants:
- a medium-chain fatty acid [medium-chain fatty acid anion]: CHEBI:59558; formula CO2R, charge -1; SMILES *C(=O)[O-]
- ATP [ATP(4−)]: CHEBI:30616; formula C10H12N5O13P3, charge -4; SMILES Nc1ncnc2c1ncn2[C@@H]1O[C@H](COP(=O)([O-])OP(=O)([O-])OP(=O)([O-])[O-])[C@@H](O)[C@H]1O
- CoA [coenzyme A(4−)]: CHEBI:57287; formula C21H32N7O16P3S, charge -4; SMILES CC(C)(COP(=O)([O-])OP(=O)([O-])OC[C@H]1O[C@@H](n2cnc3c(N)ncnc32)[C@H](O)[C@@H]1OP(=O)([O-])[O-])[C@@H](O)C(=O)NCCC(=O)NCCS
- a medium-chain fatty acyl-CoA [medium-chain fatty acyl-CoA(4−)]: CHEBI:90546; formula C22H31N7O17P3SR, charge -4; SMILES *C(=O)SCCNC(=O)CCNC(=O)[C@H](O)C(C)(C)COP(=O)([O-])OP(=O)([O-])OC[C@H]1O[C@@H](n2cnc3c(N)ncnc32)[C@H](O)[C@@H]1OP(=O)([O-])[O-]
- AMP [adenosine 5'-monophosphate(2−)]: CHEBI:456215; formula C10H12N5O7P, charge -2; SMILES Nc1ncnc2c1ncn2[C@@H]1O[C@H](COP(=O)([O-])[O-])[C@@H](O)[C@H]1O
- diphosphate [diphosphate(3−)]: CHEBI:33019; formula HO7P2, charge -3; SMILES O=P([O-])([O-])OP(=O)([O-])O
Reaction SMILES (left to right): *C(=O)[O-].NC1=NC=NC2=C1N=CN2[C@@H]1O[C@H](COP(=O)([O-])OP(=O)([O-])OP(=O)([O-])[O-])[C@@H](O)[C@H]1O.CC(C)(COP(=O)([O-])OP(=O)([O-])OC[C@H]1O[C@@H](N2C=NC3=C2N=CN=C3N)[C@H](O)[C@@H]1OP(=O)([O-])[O-])[C@@H](O)C(=O)NCCC(=O)NCCS>>*C(=O)SCCNC(=O)CCNC(=O)[C@H](O)C(C)(C)COP(=O)([O-])OP(=O)([O-])OC[C@H]1O[C@@H](N2C=NC3=C2N=CN=C3N)[C@H](O)[C@@H]1OP(=O)([O-])[O-].NC1=NC=NC2=C1N=CN2[C@@H]1O[C@H](COP(=O)([O-])[O-])[C@@H](O)[C@H]1O.O=P([O-])([O-])OP(=O)([O-])O
Status: approved, chemically balanced.
Specific form of: a fatty acid + ATP + CoA = a fatty acyl-CoA + AMP + diphosphate (RHEA:38883)
General form of 8 reaction(s):
- dodecanoate + ATP + CoA = dodecanoyl-CoA + AMP + diphosphate (RHEA:33623)
- decanoate + ATP + CoA = decanoyl-CoA + AMP + diphosphate (RHEA:33627)
- octanoate + ATP + CoA = octanoyl-CoA + AMP + diphosphate (RHEA:33631)
- hexanoate + ATP + CoA = hexanoyl-CoA + AMP + diphosphate (RHEA:43740)
- undecanoate + ATP + CoA = undecanoyl-CoA + AMP + diphosphate (RHEA:44080)
- heptanoate + ATP + CoA = heptanoyl-CoA + AMP + diphosphate (RHEA:44088)
- 9-decenoate + ATP + CoA = 9-decenoyl-CoA + AMP + diphosphate (RHEA:44228)
- nonanoate + ATP + CoA = nonanoyl-CoA + AMP + diphosphate (RHEA:54952)

Enzymes curated in Swiss-Prot (52 proteins, 18 organisms):
- Arabidopsis thaliana (Mouse-ear cress): AAE7 (Q8VZF1; experimental; PMID:12805634); AAE11 (Q9C8D4; experimental; PMID:12805634)
- Bos taurus (Bovine): ACSF2 (Q17QJ1; by similarity); ACSM1 (Q9BEA2; physiological direction left-to-right; experimental; PMID:11382754)
- Caenorhabditis elegans: acs-7 (Q17577; experimental; PMID:29863473, PMID:32702987)
- Ectopseudomonas oleovorans (Pseudomonas oleovorans): alkK (Q00594; experimental; PMID:1453953)
- Homo sapiens (Human): ACSL3 (O95573; physiological direction left-to-right; by similarity); ACSM4 (P0C7M7; physiological direction left-to-right; by similarity); ACSM1 (Q08AH1; physiological direction left-to-right; experimental; PMID:10434065); ACSM2A (Q08AH3; physiological direction left-to-right; by similarity); ACSM3 (Q53FZ2; physiological direction left-to-right; experimental; PMID:11772874); ACSM2B (Q68CK6; physiological direction left-to-right; experimental; PMID:10434065); ACSM5 (Q6NUN0; physiological direction left-to-right; by similarity); ACSM6 (Q6P461; physiological direction left-to-right; by similarity); ACSF2 (Q96CM8; experimental; PMID:17762044); ACSL6 (Q9UKU0; physiological direction left-to-right; by similarity)
- Metallosphaera sedula (strain ATCC 51363 / DSM 5348 / JCM 9185 / NBRC 15509 / TH2): Msed_0394 (A4YDR9; experimental; PMID:23258541); Msed_0406 (A4YDT1; experimental; PMID:23258541)
- Mus musculus (Mouse): Acsm3 (Q3UNX5; physiological direction left-to-right; experimental; PMID:11470804); Acsm4 (Q80W40; physiological direction left-to-right; by similarity); Acsm5 (Q8BGA8; physiological direction left-to-right; by similarity); Acsm2 (Q8K0L3; physiological direction left-to-right; by similarity); Acsf2 (Q8VCW8; by similarity); Acsm1 (Q91VA0; physiological direction left-to-right; experimental; PMID:11470804, PMID:12709059); Acsl6 (Q91WC3; physiological direction left-to-right; by similarity); Acsl3 (Q9CZW4; physiological direction left-to-right; by similarity)
- Mycobacterium avium: mig (O33855; physiological direction left-to-right; experimental; PMID:11690636, PMID:19477415)
- Mycobacterium tuberculosis (strain ATCC 25618 / H37Rv): fadD6 (O05307; physiological direction left-to-right; experimental; PMID:15984864, PMID:19182784); fadD8 (O06417; physiological direction left-to-right; experimental; PMID:19182784); fadD17 (O53551; physiological direction left-to-right; experimental; PMID:19182784); fadD19 (P9WQ51; physiological direction left-to-right; experimental; PMID:15042094, PMID:15984864, PMID:19182784)
- Penicillium rubens (strain ATCC 28089 / DSM 1075 / NRRL 1951 / Wisconsin 54-1255) (Penicillium chrysogenum): Pc21g20650 (B6HL15; physiological direction left-to-right; experimental; PMID:21334330); aclA (B6HQT0; physiological direction left-to-right; experimental; PMID:19833221); phl (B6HVC6; physiological direction left-to-right; experimental; PMID:18834333)
- Rattus norvegicus (Rat): Acsm2 (O70490; physiological direction left-to-right; by similarity); Acsl6 (P33124; physiological direction left-to-right; experimental; PMID:8973631); Acsf2 (Q499N5; by similarity); Acsl3 (Q63151; physiological direction left-to-right; experimental; PMID:8663269); Acsm5 (Q6AYT9; physiological direction left-to-right; by similarity); Acsm3 (Q6SKG1; physiological direction left-to-right; by similarity); Acsm4 (Q7TN78; physiological direction left-to-right; experimental; PMID:12709059)
- Danio rerio (Zebrafish) (Brachydanio rerio): acsf2 (Q0P4F7; by similarity)
- Macaca fascicularis (Crab-eating macaque) (Cynomolgus monkey): ACSF2 (Q4R4Z9; by similarity)
- Mycobacterium bovis (strain ATCC BAA-935 / AF2122/97): fadD19 (Q7TWB7; by similarity); fadD17 (Q7TWC5; physiological direction left-to-right; by similarity)
- Mycobacterium marinum (strain ATCC BAA-535 / M): fadD17 (B2HHZ8; physiological direction left-to-right; by similarity); fadD19 (B2HI05; by similarity)
- Mycobacterium tuberculosis (strain CDC 1551 / Oshkosh): fadD19 (P9WQ50; by similarity)
- Mycolicibacterium smegmatis (strain ATCC 700084 / mc(2)155) (Mycobacterium smegmatis): fadD19 (A0R4Q2; physiological direction left-to-right; by similarity)
- Pongo abelii (Sumatran orangutan) (Pongo pygmaeus abelii): ACSL3 (Q5R668; physiological direction left-to-right; by similarity); ACSF2 (Q5R9G9; by similarity); ACSM3 (Q5REV5; physiological direction left-to-right; by similarity)

Literature: PMID:7532480

Enzyme classification: EC 6.2.1.2, medium-chain acyl-CoA ligase
Gene Ontology function: GO:0031956 medium-chain fatty acid-CoA ligase activity
Cross-references: Reactome R-HSA-5696004.4; MetaCyc RXN-19957; KEGG R00389
Rhea entry RHEA:48340.
